Left side:
- 2-hydroxylamino-4,6-dinitrotoluene: CHEBI:19644; formula C7H7N3O5, charge 0; SMILES Cc1c(NO)cc([N+](=O)[O-])cc1[N+](=O)[O-]
- NADPH [NADPH(4−)]: CHEBI:57783; formula C21H26N7O17P3, charge -4; SMILES NC(=O)C1=CN([C@@H]2O[C@H](COP(=O)([O-])OP(=O)([O-])OC[C@H]3O[C@@H](n4cnc5c(N)ncnc54)[C@H](OP(=O)([O-])[O-])[C@@H]3O)[C@@H](O)[C@H]2O)C=CC1
- H(+) [hydron]: CHEBI:15378; formula H, charge 1; SMILES [H+]
Right side:
- 2-amino-4,6-dinitrotoluene: CHEBI:19452; formula C7H7N3O4, charge 0; SMILES Cc1c(N)cc([N+](=O)[O-])cc1[N+](=O)[O-]
- NADP(+) [NADP(3−)]: CHEBI:58349; formula C21H25N7O17P3, charge -3; SMILES NC(=O)c1ccc[n+]([C@@H]2O[C@H](COP(=O)([O-])OP(=O)([O-])OC[C@H]3O[C@@H](n4cnc5c(N)ncnc54)[C@H](OP(=O)([O-])[O-])[C@@H]3O)[C@@H](O)[C@H]2O)c1
- H2O [water]: CHEBI:15377; formula H2O, charge 0; SMILES O
Reaction SMILES (left to right): CC1=C([N+](=O)[O-])C=C([N+](=O)[O-])C=C1NO.NC(=O)C1=CN([C@@H]2O[C@H](COP(=O)([O-])OP(=O)([O-])OC[C@H]3O[C@@H](N4C=NC5=C4N=CN=C5N)[C@H](OP(=O)([O-])[O-])[C@@H]3O)[C@@H](O)[C@H]2O)C=CC1.[H+]>>CC1=C([N+](=O)[O-])C=C([N+](=O)[O-])C=C1N.NC(=O)C1=CC=C[N+]([C@@H]2O[C@H](COP(=O)([O-])OP(=O)([O-])OC[C@H]3O[C@@H](N4C=NC5=C4N=CN=C5N)[C@H](OP(=O)([O-])[O-])[C@@H]3O)[C@@H](O)[C@H]2O)=C1.[H]O[H]
Status: approved, chemically balanced.

Literature: PMID:11055918

These participants make up RHEA:80107: 2-hydroxylamino-4,6-dinitrotoluene + NADPH + H(+) = 2-amino-4,6-dinitrotoluene + NADP(+) + H2O
